3,4,3',4'-Tetrahydrospirilloxanthin
KEGG compound C15888

Properties
  Formula: C42H64O2
  Exact mass: 600.4906
  Mol weight: 600.95

Reactions
  3',4'-Dihydrorhodovibrin + S-Adenosyl-L-methionine <=> 3,4,3',4'-Tetrahydrospirilloxanthin + S-Adenosyl-L-homocysteine (R07529, EC 2.1.1.210)

Pathways
  Carotenoid biosynthesis (map00906)
  Metabolic pathways (map01100)
  Biosynthesis of secondary metabolites (map01110)

Classification
  Lipids > PR  Prenol lipids > PR01 Isoprenoids > PR0107 C40 isoprenoids (tetraterpenes)
  Secondary metabolites in pathway maps [br08011.html] > Biosynthetic pathways and modules of secondary metabolites

Cross-references
  PubChem: 47205208
  ChEBI: 80154
  LIPIDMAPS: LMPR01070140
  KNApSAcK: C00022898
  PDB-CCD: H4X[PDBj]
  J-GLOBAL: J104.497D
